XL019 compound
organism not stated, Comparative Toxicogenomics Database, MeSH C587876

XL019 compound results in decreased activity of protein:
- JAK2 (PMID 29187454)
